TNFAIP3 mutation
KEGG variant 7128v1, Homo sapiens
Type: Loss of function
Gene: TNFAIP3  TNF alpha induced protein 3

[Variations]
* mutations; OmimVar: 191163

[Networks]
* TNF signaling (nt06516)

[Diseases]
* Familial Behcet-like autoinflammatory syndrome (H02592)

[References]
* Aksentijevich I and Zhou Q. NF-kappaB Pathway in Autoinflammatory Diseases: Dysregulation of Protein Modifications by Ubiquitin Defines a New Category of Autoinflammatory Diseases. Front Immunol 8:399 (2017) doi:10.3389/fimmu.2017.00399
* Masumoto J et al. Molecular biology of autoinflammatory diseases. Inflamm Regen 41:33 (2021) doi:10.1186/s41232-021-00181-8
* Manthiram K et al. The monogenic autoinflammatory diseases define new pathways in human innate immunity and inflammation. Nat Immunol 18:832-842 (2017) doi:10.1038/ni.3777
